Pathway for Cytoplasmic 40S maturation

Organism: Plasmodium falciparum 3D7
Source: Malaria Parasite Metabolic Pathways (MPMP)

Category: Genetic Information Processing > Transcription- Biogenesis of RNA

Roles in the map and the genes that fill them:
- Dim1 (EC 2.1.1.183): PF3D7_1415800 (ribosomal RNA small subunit methyltransferase a1)
- Dom34: PF3D7_0722100 (protein pelota homolog, putative)
- eIF5B: PF3D7_0607000 (translation initiation factor IF-2, putative)
- Enp1: PF3D7_1109400 (essential nuclear protein 1, putative)
- Fap7 (EC 2.7.4.3): PF3D7_0110900 (adenylate kinase-like protein 1)
- Ltv1: PF3D7_0214400 (protein ltv1, putative)
- Nob1: PF3D7_0418700 (RNA-binding protein NOB1, putative)
- Pno1: PF3D7_1469300 (pre-rRNA-processing protein pno1, putative)
- Rio2 (EC 2.7.11.1): PF3D7_0420100 (serine/threonine protein kinase RIO2)
- Rli1: PF3D7_1368200 (ABC transporter E family member 1, putative)
- S26: PF3D7_0217800 (40S ribosomal protein S26)
- Tsr1: PF3D7_1451900 (ribosome biogenesis protein TSR1, putative)
